FGF1 (fibroblast growth factor 1)
Homo sapiens, CollecTRI2

Regulator class: candidate transcription cofactor
Content: signed links from curated resources and from text mining of abstracts (ExTRI2); counts in brackets are statements of an increase or a decrease

Activated targets (141):
- ADIPOQ (adiponectin, C1Q and collagen domain containing): ExTRI2; PMID 26333491
- AKR1B1 (aldo-keto reductase family 1 member B): ExTRI2; PMID 9371720
- AKR1B10 (aldo-keto reductase family 1 member B10): ExTRI2 (4 up, 0 down); PMID 7578036, 7510692, 9371720
- AKT1 (AKT serine/threonine kinase 1): ExTRI2 (12 up, 0 down); PMID 25628778, 12064484, 24318646, 36276073, 15199124, 18216067, 26241340, 11357938 and 2 more
- ALB (albumin): ExTRI2 (3 up, 0 down); PMID 7536008, 1429519, 17627621
- ANKH (ANKH inorganic pyrophosphate transport regulator): ExTRI2 (2 up, 0 down); PMID 11746513
- APOE (apolipoprotein E): ExTRI2 (22 up, 1 down); PMID 19229075, 15627653, 17548887, 15082218, 18216067, 19713443, 11056397
- ATP2A2 (ATPase sarcoplasmic/endoplasmic reticulum Ca2+ transporting 2): ExTRI2; PMID 7506544
- BCL2 (BCL2 apoptosis regulator): ExTRI2 (3 up, 0 down); PMID 15948248, 10329457, 32635976, 34901270
- BCL2L1 (BCL2 like 1): ExTRI2; PMID 11039909
- BDNF (brain derived neurotrophic factor): ExTRI2 (2 up, 0 down); PMID 28502041, 32460803
- BGLAP (bone gamma-carboxyglutamate protein): ExTRI2 (3 up, 0 down); PMID 3262362, 11265022, 11585358
- BMP4 (bone morphogenetic protein 4): ExTRI2; PMID 12689822
- CALB1 (calbindin 1): ExTRI2; PMID 11666017
- CAT (catalase): ExTRI2; PMID 35764933
- CDH2 (cadherin 2): ExTRI2 (3 up, 0 down); PMID 24396070, 32617870, 20429889
- CDKN1A (cyclin dependent kinase inhibitor 1A): ExTRI2 (2 up, 2 down); PMID 29467390, 16153144, 21360642
- CDKN2A (cyclin dependent kinase inhibitor 2A): ExTRI2; PMID 21456046
- CHAT (choline O-acetyltransferase): ExTRI2; PMID 1711096, 9088914
- COMP (cartilage oligomeric matrix protein): ExTRI2; PMID 17033713
- CPXM1 (carboxypeptidase X, M14 family member 1): ExTRI2 (2 up, 0 down); PMID 27006448
- CREB1 (cAMP responsive element binding protein 1): ExTRI2 (2 up, 0 down); PMID 24318646, 12064484
- CRYBB2 (crystallin beta B2): ExTRI2; PMID 30268497
- CTNNB1 (catenin beta 1): ExTRI2 (2 up, 0 down); PMID 11731229, 11745459, 10620020
- CXCL8 (C-X-C motif chemokine ligand 8): ExTRI2; PMID 25589163
- DIO2 (iodothyronine deiodinase 2): ExTRI2; PMID 2357797
- ECM1 (extracellular matrix protein 1): ExTRI2; PMID 7683656
- EDNRA (endothelin receptor type A): ExTRI2 (3 up, 0 down); PMID 12851419
- EGR1 (early growth response 1): ExTRI2 (13 up, 0 down); PMID 24396070, 18179472, 20649566, 19249349, 9703323, 9242190, 26294741
- ELK1 (ETS transcription factor ELK1): ExTRI2; PMID 26294741
- ENPP1 (ectonucleotide pyrophosphatase/phosphodiesterase 1): ExTRI2; PMID 8822342, 7532398
- EPHB1 (EPH receptor B1): ExTRI2 (5 up, 0 down); PMID 26241340, 24690199, 24318646, 17548887
- ESR1 (estrogen receptor 1): ExTRI2; PMID 37608351
- ETS1 (ETS proto-oncogene 1, transcription factor): ExTRI2; PMID 8952701
- FASN (fatty acid synthase): ExTRI2 (2 up, 0 down); PMID 7506544
- FGF2 (fibroblast growth factor 2): ExTRI2 (11 up, 2 down); PMID 27665555, 11076793, 10631813, 21539890, 11451924, 7518361, 20926602, 9439399 and 2 more
- FGF3 (fibroblast growth factor 3): ExTRI2; PMID 9753686
- FGFR1 (fibroblast growth factor receptor 1): ExTRI2 (9 up, 2 down); PMID 15772985, 11039909, 10631813, 27425145, 24694617, 11032250, 7499435, 10528236 and 8 more
- FGFR2 (fibroblast growth factor receptor 2): ExTRI2 (2 up, 0 down); PMID 27324104, 33275222, 9671315, 19408015, 7528211, 11069186
- FGFR4 (fibroblast growth factor receptor 4): ExTRI2 (3 up, 0 down); PMID 10631813, 29812912, 8679334, 10336501, 7592624, 20657013
- FOS (Fos proto-oncogene, AP-1 transcription factor subunit): ExTRI2 (8 up, 2 down); PMID 1689299, 9461616, 10748122, 11172932, 34987476, 18041768, 1281822, 9647656 and 1 more
- FOXO3 (forkhead box O3): ExTRI2; PMID 26061278
- GAP43 (growth associated protein 43): ExTRI2 (3 up, 0 down); PMID 8888008, 10329457
- GAPDH (glyceraldehyde-3-phosphate dehydrogenase): ExTRI2; PMID 26333491
- GATA4 (GATA binding protein 4): ExTRI2; PMID 12689822
- GCK (glucokinase): ExTRI2 (3 up, 0 down); PMID 30523024
- GCLC (glutamate-cysteine ligase catalytic subunit): ExTRI2; PMID 10683268
- GFAP (glial fibrillary acidic protein): ExTRI2; PMID 3047413
- GLUL (glutamate-ammonia ligase): ExTRI2; PMID 2906331, 7543159
- GRIN1 (glutamate ionotropic receptor NMDA type subunit 1): ExTRI2; PMID 19819303
- HGF (hepatocyte growth factor): ExTRI2 (4 up, 0 down); PMID 7534491, 30010249, 30237393
- HMGA1 (high mobility group AT-hook 1): ExTRI2 (3 up, 0 down); PMID 36952626
- HMGA2 (high mobility group AT-hook 2): ExTRI2 (4 up, 0 down); PMID 20926602, 10490844, 24516594, 21456046
- HMOX1 (heme oxygenase 1): ExTRI2 (4 up, 0 down); PMID 15870071, 37659992, 35764933
- HSPB1 (heat shock protein family B (small) member 1): ExTRI2 (3 up, 0 down); PMID 11454034
- IGHE (immunoglobulin heavy constant epsilon): ExTRI2; PMID 23936416
- IL2 (interleukin 2): ExTRI2 (4 up, 0 down); PMID 7561097, 10229820, 9624181
- IL4 (interleukin 4): ExTRI2; PMID 21411654
- ITGAV (integrin subunit alpha V): ExTRI2; PMID 26334633
- JUN (Jun proto-oncogene, AP-1 transcription factor subunit): ExTRI2; PMID 1689299
- KDR (kinase insert domain receptor): ExTRI2; PMID 34987476
- KRT19 (keratin 19): ExTRI2; PMID 37153783
- LDLR (low density lipoprotein receptor): ExTRI2; PMID 2450862
- LIF (LIF interleukin 6 family cytokine): ExTRI2; PMID 25589163
- MAP2K7 (mitogen-activated protein kinase kinase 7): ExTRI2; PMID 18216067
- MAPK1 (mitogen-activated protein kinase 1): ExTRI2 (9 up, 0 down); PMID 11039909, 9712857, 11922392, 32782506, 18216067, 15572039, 11536048
- MAPK3 (mitogen-activated protein kinase 3): ExTRI2; PMID 11922392
- MDM2 (MDM2 proto-oncogene): ExTRI2; PMID 16091747
- MIR370 (microRNA 370): ExTRI2; PMID 33994863
- MMP1 (matrix metallopeptidase 1): ExTRI2; PMID 10861846, 10226073
- MMP13 (matrix metallopeptidase 13): ExTRI2 (5 up, 0 down); PMID 24870599, 28343287, 18189245
- MMP14 (matrix metallopeptidase 14): ExTRI2 (9 up, 0 down); PMID 14673954
- MMP26 (matrix metallopeptidase 26): ExTRI2 (6 up, 0 down); PMID 25091573, 25566961
- MMP3 (matrix metallopeptidase 3): ExTRI2; PMID 28718374
- MMP7 (matrix metallopeptidase 7): ExTRI2 (4 up, 1 down); PMID 11922392, 25091573, 11146443
- MMP9 (matrix metallopeptidase 9): ExTRI2 (7 up, 0 down); PMID 18041768, 29632659
- MSH6 (mutS homolog 6): ExTRI2 (3 up, 0 down); PMID 8870641
- MTOR (mechanistic target of rapamycin kinase): ExTRI2 (2 up, 0 down); PMID 31849673, 36670126
- MUC1 (mucin 1, cell surface associated): ExTRI2 (2 up, 0 down); PMID 37153783, 17114345
- MYC (MYC proto-oncogene, bHLH transcription factor): ExTRI2 (2 up, 0 down); PMID 1689299, 32434218, 23775125
- MYH6 (myosin heavy chain 6): ExTRI2; PMID 12689822
- MYOG (myogenin): ExTRI2; PMID 10595310
- NFE2L2 (NFE2 like bZIP transcription factor 2): ExTRI2 (5 up, 0 down); PMID 37659992, 16524372, 15870071, 35764933, 16909019
- NGF (nerve growth factor): ExTRI2 (14 up, 0 down); PMID 1714063, 1377078, 16909019, 16524372, 15773903, 1708303, 8774940
- NOLC1 (nucleolar and coiled-body phosphoprotein 1): ExTRI2; PMID 7683656
- NOS2 (nitric oxide synthase 2): ExTRI2; PMID 10611056
- NOTCH1 (notch receptor 1): ExTRI2; PMID 18189245
- NPPA (natriuretic peptide A): ExTRI2 (7 up, 0 down); PMID 7519562
- NR1H3 (nuclear receptor subfamily 1 group H member 3): ExTRI2 (2 up, 0 down); PMID 19229075
- ODC1 (ornithine decarboxylase 1): ExTRI2 (5 up, 0 down); PMID 2157719, 8972724, 1351851
- PANX1 (pannexin 1): ExTRI2; PMID 27122036
- PCNA (proliferating cell nuclear antigen): ExTRI2 (6 up, 0 down); PMID 28482445, 37153783, 16425419, 21641072, 27384134
- PDE4D (phosphodiesterase 4D): ExTRI2; PMID 34986332
- PDGFA (platelet derived growth factor subunit A): ExTRI2 (8 up, 0 down); PMID 1689299, 1709940, 7878765, 34156114
- PDGFB (platelet derived growth factor subunit B): ExTRI2; PMID 1689299
- PLA2G4A (phospholipase A2 group IVA): ExTRI2; PMID 10896792
- PLAG1 (PLAG1 zinc finger): ExTRI2; PMID 24516594
- PLAT (plasminogen activator, tissue type): ExTRI2 (2 up, 0 down); PMID 12008951, 2460964
- PLAU (plasminogen activator, urokinase): ExTRI2 (3 up, 0 down); PMID 12008951, 2460964, 10472775
- PLAUR (plasminogen activator, urokinase receptor): ExTRI2 (2 up, 0 down); PMID 12008951, 18189245
- PLK3 (polo like kinase 3): ExTRI2; PMID 7730342
- POSTN (periostin): ExTRI2 (2 up, 0 down); PMID 15121739
- POU2F2 (POU class 2 homeobox 2): ExTRI2; PMID 7745610
- PPARA (peroxisome proliferator activated receptor alpha): ExTRI2 (2 up, 0 down); PMID 29845277, 35447340
- PPARG (peroxisome proliferator activated receptor gamma): ExTRI2 (2 up, 1 down); PMID 17068114, 34149434, 26333491
- PRDX1 (peroxiredoxin 1): ExTRI2 (2 up, 0 down); PMID 29512938
- PRKCG (protein kinase C gamma): ExTRI2; PMID 8596198
- PRL (prolactin): ExTRI2; PMID 11549253, 8674836
- PROM1 (prominin 1): ExTRI2; PMID 24694617
- PRRT2 (proline rich transmembrane protein 2): ExTRI2 (2 up, 0 down); PMID 8790580, 12899800
- REG1B (regenerating family member 1 beta): ExTRI2; PMID 27798352
- RMDN3 (regulator of microtubule dynamics 3): ExTRI2; PMID 25496818
- RPS6KB1 (ribosomal protein S6 kinase B1): ExTRI2; PMID 1713461
- SCGB1A1 (secretoglobin family 1A member 1): ExTRI2; PMID 20497026
- SEC23IP (SEC23 interacting protein): ExTRI2; PMID 10862617
- SERPINB2 (serpin family B member 2): ExTRI2; PMID 12008951
- SERPINE1 (serpin family E member 1): ExTRI2 (3 up, 0 down); PMID 1701436, 12008951
- SFTPB (surfactant protein B): ExTRI2 (2 up, 0 down); PMID 9056643, 16794256
- SFTPC (surfactant protein C): ExTRI2; PMID 10079230
- SIRT1 (sirtuin 1): ExTRI2; PMID 36235670
- SLC2A1 (solute carrier family 2 member 1): ExTRI2; PMID 36161959
- SLC2A4 (solute carrier family 2 member 4): ExTRI2 (4 up, 0 down); PMID 36161959, 36625595, 34907199, 26333491
- SOD2 (superoxide dismutase 2): ExTRI2; PMID 35764933
- SOX2 (SRY-box transcription factor 2): ExTRI2; PMID 28636992
- SPP1 (secreted phosphoprotein 1): ExTRI2 (10 up, 0 down); PMID 12176960, 11265022, 15121739, 11585358, 16604287
- SPRY2 (sprouty RTK signaling antagonist 2): ExTRI2 (4 up, 0 down); PMID 16604287
- SRF (serum response factor): ExTRI2; PMID 26294741
- STAT3 (signal transducer and activator of transcription 3): ExTRI2; PMID 24318646
- TEAD4 (TEA domain transcription factor 4): ExTRI2; PMID 8662936
- TFRC (transferrin receptor): ExTRI2; PMID 7683656
- TGFA (transforming growth factor alpha): ExTRI2; PMID 7535082
- TGFB1 (transforming growth factor beta 1): ExTRI2 (2 up, 1 down); PMID 26271041, 21641072, 34149434
- TGFBR2 (transforming growth factor beta receptor 2): ExTRI2; PMID 26271041
- TH (tyrosine hydroxylase): ExTRI2 (30 up, 0 down); PMID 8858935, 7527848, 7542701, 9406911, 11520498, 7545067, 9172156, 9763463 and 7 more
- TNC (tenascin C): ExTRI2 (4 up, 0 down); PMID 12060805, 7515896
- TNFRSF12A (TNF receptor superfamily member 12A): ExTRI2; PMID 19629561
- TREM2 (triggering receptor expressed on myeloid cells 2): ExTRI2; PMID 35643125
- UGT2B15 (UDP glucuronosyltransferase family 2 member B15): ExTRI2; PMID 9569009
- VEGFA (vascular endothelial growth factor A): ExTRI2 (4 up, 0 down); PMID 22205500, 35848891
- VEGFC (vascular endothelial growth factor C): ExTRI2 (3 up, 0 down); PMID 23377549
- VWF (von Willebrand factor): ExTRI2; PMID 37153783

Repressed targets (65):
- ACTA1 (actin alpha 1, skeletal muscle): ExTRI2 (0 up, 3 down); PMID 26271041, 16766579
- ACTA2 (actin alpha 2, smooth muscle): ExTRI2 (1 up, 2 down); PMID 32782506, 30320493, 28259960
- AGER (advanced glycosylation end-product specific receptor): ExTRI2; PMID 33788387
- AGRP (agouti related neuropeptide): ExTRI2 (0 up, 4 down); PMID 35917179
- AK6 (adenylate kinase 6): ExTRI2 (0 up, 2 down); PMID 16153144
- AURKA (aurora kinase A): ExTRI2 (2 up, 1 down); PMID 27138904, 9821207
- BAX (BCL2 associated X, apoptosis regulator): ExTRI2 (2 up, 3 down); PMID 15948248, 16091747, 37999577, 32635976, 34901270, 33986662
- CASP3 (caspase 3): ExTRI2 (0 up, 2 down); PMID 16635575, 32635976
- CASP9 (caspase 9): ExTRI2; PMID 16635575
- CCL2 (C-C motif chemokine ligand 2): ExTRI2; PMID 32979037
- CCN2 (cellular communication network factor 2): ExTRI2 (1 up, 4 down); PMID 33398720, 28343287, 37999577
- CDH1 (cadherin 1): ExTRI2 (1 up, 1 down); PMID 11745459, 32617870, 11401320
- CDH5 (cadherin 5): ExTRI2; PMID 12057924
- COX8A (cytochrome c oxidase subunit 8A): ExTRI2 (0 up, 4 down); PMID 1721064
- CPA4 (carboxypeptidase A4): ExTRI2 (0 up, 2 down); PMID 28209092
- CXCL12 (C-X-C motif chemokine ligand 12): ExTRI2; PMID 10686595
- CYP11A1 (cytochrome P450 family 11 subfamily A member 1): ExTRI2; PMID 30906280
- CYP17A1 (cytochrome P450 family 17 subfamily A member 1): ExTRI2; PMID 30906280
- DDIT3 (DNA damage inducible transcript 3): ExTRI2; PMID 31849673
- DES (desmin): ExTRI2; PMID 14507672
- DIO1 (iodothyronine deiodinase 1): ExTRI2; PMID 1281822
- DLK1 (delta like non-canonical Notch ligand 1): ExTRI2; PMID 11466430
- EGF (epidermal growth factor): ExTRI2; PMID 2477840
- EGFR (epidermal growth factor receptor): ExTRI2 (1 up, 1 down); PMID 34560573, 2818588
- F3 (coagulation factor III, tissue factor): ExTRI2; PMID 1705837
- FN1 (fibronectin 1): ExTRI2 (1 up, 2 down); PMID 1688801, 7564272, 24349248
- GPT (glutamic--pyruvic transaminase): ExTRI2 (0 up, 2 down); PMID 31029643, 37999577
- GRPR (gastrin releasing peptide receptor): ExTRI2 (1 up, 1 down); PMID 30268497
- GSK3B (glycogen synthase kinase 3 beta): ExTRI2; PMID 12095987
- HK2 (hexokinase 2): ExTRI2 (1 up, 1 down); PMID 33360774
- HSD3B1 (hydroxy-delta-5-steroid dehydrogenase, 3 beta- and steroid delta-isomerase 1): ExTRI2 (0 up, 2 down); PMID 7686040, 30906280
- ICAM1 (intercellular adhesion molecule 1): ExTRI2; PMID 12057924
- IGF1 (insulin like growth factor 1): ExTRI2; PMID 12008951
- IGF1R (insulin like growth factor 1 receptor): ExTRI2; PMID 12008951
- IGFBP2 (insulin like growth factor binding protein 2): ExTRI2; PMID 36934380
- IGFBP4 (insulin like growth factor binding protein 4): ExTRI2; PMID 12008951
- IL18 (interleukin 18): ExTRI2; PMID 14562757
- IL1B (interleukin 1 beta): ExTRI2; PMID 14562757
- IL1RN (interleukin 1 receptor antagonist): ExTRI2; PMID 14562757
- KHDRBS1 (KH RNA binding domain containing, signal transduction associated 1): ExTRI2; PMID 31849673
- LHCGR (luteinizing hormone/choriogonadotropin receptor): ExTRI2; PMID 30906280
- MPO (myeloperoxidase): ExTRI2 (0 up, 2 down); PMID 9110918, 10527953
- MYCN (MYCN proto-oncogene, bHLH transcription factor): ExTRI2; PMID 10329457
- NPR3 (natriuretic peptide receptor 3): ExTRI2 (0 up, 3 down); PMID 11404258
- NPY (neuropeptide Y): ExTRI2 (1 up, 5 down); PMID 8916273, 10869711, 35917179, 34987476
- NR4A1 (nuclear receptor subfamily 4 group A member 1): ExTRI2 (0 up, 2 down); PMID 33762571
- PECAM1 (platelet and endothelial cell adhesion molecule 1): ExTRI2; PMID 12057924
- SELE (selectin E): ExTRI2; PMID 12057924
- SLC17A5 (solute carrier family 17 member 5): ExTRI2; PMID 37999577
- SNAI1 (snail family transcriptional repressor 1): ExTRI2 (1 up, 1 down); PMID 32617870, 28718374
- SNAI2 (snail family transcriptional repressor 2): ExTRI2 (1 up, 1 down); PMID 9182671, 32617870
- SNCA (synuclein alpha): ExTRI2; PMID 25628778
- SPHK1 (sphingosine kinase 1): ExTRI2; PMID 21302306
- STAR (steroidogenic acute regulatory protein): ExTRI2; PMID 30906280
- TAGLN (transgelin): ExTRI2; PMID 24694617
- TDRG1 (testis development regulator, piRNA precursor): ExTRI2 (1 up, 1 down); PMID 26460236
- TLR4 (toll like receptor 4): ExTRI2 (0 up, 2 down); PMID 35764933
- TMPRSS11D (transmembrane serine protease 11D): ExTRI2; PMID 31029643
- TP53 (tumor protein p53): ExTRI2 (0 up, 5 down); PMID 16437603, 29467390, 34990928, 10520606
- TRIB3 (tribbles pseudokinase 3): ExTRI2 (0 up, 2 down); PMID 31849673
- TXK (TXK tyrosine kinase): ExTRI2; PMID 1699952
- UCP1 (uncoupling protein 1): ExTRI2 (2 up, 1 down); PMID 11742803
- VCAM1 (vascular cell adhesion molecule 1): ExTRI2; PMID 12057924
- VIM (vimentin): ExTRI2 (1 up, 1 down); PMID 37153783, 32617870
- XIAP (X-linked inhibitor of apoptosis): ExTRI2 (1 up, 2 down); PMID 16635575, 18485100

Targets with no sign in the literature, given a positive sign by the database's default rules (30):
- FLG (filaggrin): ExTRI2; PMID 1699533, 1383494
- IGF2 (insulin like growth factor 2): ExTRI2; PMID 12008951
- BAMBI (BMP and activin membrane bound inhibitor): ExTRI2; PMID 22187378, 27006448
- PTGIS (prostaglandin I2 synthase): ExTRI2; PMID 2107185
- PTGS2 (prostaglandin-endoperoxide synthase 2): ExTRI2; PMID 10896792
- BMP1 (bone morphogenetic protein 1): ExTRI2; PMID 22187378, 27006448
- GSS (glutathione synthetase): ExTRI2; PMID 10683268
- GJB2 (gap junction protein beta 2): ExTRI2; PMID 18495870
- PDLIM3 (PDZ and LIM domain 3): ExTRI2; PMID 25217174
- RUNX2 (RUNX family transcription factor 2): ExTRI2; PMID 32442326
- GJA1 (gap junction protein alpha 1): ExTRI2; PMID 18495870
- SERPINH1 (serpin family H member 1): ExTRI2; PMID 10226073
- RPA1 (replication protein A1): ExTRI2; PMID 35778553
- TGFBR1 (transforming growth factor beta receptor 1): ExTRI2; PMID 27425145
- ITGA6 (integrin subunit alpha 6): ExTRI2; PMID 25217174
- FGFR3 (fibroblast growth factor receptor 3): ExTRI2; PMID 7568115, 11134040, 21894939, 9671315
- HSPA9 (heat shock protein family A (Hsp70) member 9): ExTRI2; PMID 10510314
- PRKAA1 (protein kinase AMP-activated catalytic subunit alpha 1): ExTRI2; PMID 37659992
- JUNB (JunB proto-oncogene, AP-1 transcription factor subunit): ExTRI2; PMID 18189245
- TIMP2 (TIMP metallopeptidase inhibitor 2): ExTRI2; PMID 10226073
- CRTC2 (CREB regulated transcription coactivator 2): ExTRI2; PMID 32979037
- POMC (proopiomelanocortin): ExTRI2; PMID 34987476
- FOSL1 (FOS like 1, AP-1 transcription factor subunit): ExTRI2; PMID 30237393
- CTSD (cathepsin D): ExTRI2; PMID 1281822
- GPR158 (G protein-coupled receptor 158): ExTRI2; PMID 25217174
- SOST (sclerostin): ExTRI2; PMID 15268896
- TPO (thyroid peroxidase): ExTRI2; PMID 1281822
- RICTOR (RPTOR independent companion of MTOR complex 2): ExTRI2; PMID 32979037
- TIMP1 (TIMP metallopeptidase inhibitor 1): ExTRI2; PMID 10226073
- AFDN (afadin, adherens junction formation factor): ExTRI2; PMID 11731229
